MYOF: pathway-derived functional interactions
Reactome functional interaction network. Organism: Homo sapiens.

- MYOF inhibits (-) [inhibition] CBL.
- MYOF is functionally linked, without direction, to [same complex, same reaction, shared input] KDR, VEGFA.
- MYOF is functionally linked, without direction, to [same complex, shared input] DNM2.